# WDR45B
Type: protein
Organism: Homo sapiens
Identifier: Q5MNZ6
Protein name: WD repeat domain phosphoinositide-interacting protein 3

Curated causal relations that act on it:
PIP3 (small molecule) up-regulates the activity of WDR45B by chemical activation.
  Evidence (PMID 28561066; Homo sapiens, U2-OS cell): All WIPI members fold into seven-bladed β-propeller proteins that bind PtdIns3P and co-localize at nascent autophagosomes.